Equation: D-glutamate + acetyl-CoA = N-acetyl-D-glutamate + CoA + H(+)
Left side:
- D-glutamate [D-glutamate(1−)]: CHEBI:29986; formula C5H8NO4, charge -1; SMILES [NH3+][C@H](CCC(=O)[O-])C(=O)[O-]
- acetyl-CoA [acetyl-CoA(4−)]: CHEBI:57288; formula C23H34N7O17P3S, charge -4; SMILES CC(=O)SCCNC(=O)CCNC(=O)[C@H](O)C(C)(C)COP(=O)([O-])OP(=O)([O-])OC[C@H]1O[C@@H](n2cnc3c(N)ncnc32)[C@H](O)[C@@H]1OP(=O)([O-])[O-]
Right side:
- N-acetyl-D-glutamate [N-acetyl-D-glutamate(2−)]: CHEBI:195260; formula C7H9NO5, charge -2; SMILES CC(=O)N[C@H](CCC(=O)[O-])C(=O)[O-]
- CoA [coenzyme A(4−)]: CHEBI:57287; formula C21H32N7O16P3S, charge -4; SMILES CC(C)(COP(=O)([O-])OP(=O)([O-])OC[C@H]1O[C@@H](n2cnc3c(N)ncnc32)[C@H](O)[C@@H]1OP(=O)([O-])[O-])[C@@H](O)C(=O)NCCC(=O)NCCS
- H(+) [hydron]: CHEBI:15378; formula H, charge 1; SMILES [H+]
Reaction SMILES (left to right): [NH3+][C@H](CCC(=O)[O-])C(=O)[O-].CC(=O)SCCNC(=O)CCNC(=O)[C@H](O)C(C)(C)COP(=O)([O-])OP(=O)([O-])OC[C@H]1O[C@@H](N2C=NC3=C2N=CN=C3N)[C@H](O)[C@@H]1OP(=O)([O-])[O-]>>CC(=O)N[C@H](CCC(=O)[O-])C(=O)[O-].CC(C)(COP(=O)([O-])OP(=O)([O-])OC[C@H]1O[C@@H](N2C=NC3=C2N=CN=C3N)[C@H](O)[C@@H]1OP(=O)([O-])[O-])[C@@H](O)C(=O)NCCC(=O)NCCS.[H+]
Status: approved, chemically balanced.
Specific form of: a D-alpha-amino acid + acetyl-CoA = an N-acetyl-D-amino acid + CoA + H(+) (RHEA:20704)

Enzymes curated in Swiss-Prot (2 proteins, 2 organisms):
- Pseudoalteromonas sp: dgcN (P0DXZ1; physiological direction left-to-right; experimental; PMID:36690779)
- Tritonibacter scottomollicae (Epibacterium scottomollicae): dgcN (A0A2T1AE85; physiological direction left-to-right; experimental; PMID:36690779)

Literature: PMID:36690779

Enzyme classification: EC 2.3.1.312, D-glutamate N-acetyltransferase
Cross-references: MetaCyc RXN-23863; KEGG R13096
Rhea entry RHEA:76495.
